STRN3: pathway-derived functional interactions
Reactome functional interaction network. Organism: Homo sapiens.

- STRN3 is acted on by [expression control] ATF3, EP300, FOXA1, FOXA2, HNF4G, IRF3, JUN, JUND, NRF1, SIN3A, SREBF1, SREBF2, TAF1, ZNF274.